Sulfadiazine, silver (USP)
KEGG drug D00433
Also called: Sulfadiazine silver (JP18); Silvadene (TN)

Properties:
* Formula: C10H9N4O2S. Ag
* Exact mass: 355.9497
* Mol weight: 357.14

Efficacy:
* Antibacterial (topical), Folic acid biosynthesis inhibitor

Targets:
* dihydropteroate synthase

Pathways of the targets:
* Folate biosynthesis (ko00790)

Class:
* Antibacterial
* DG01787  Sulfonamide antibacterial
* DG01785  Intermediate-acting sulfonamide

Products:
* SILVER SULFADIAZINE (A-S Medication Solutions), SILVER SULFADIAZINE (A-S Medication Solutions), SILVADENE (A-S Medication Solutions), SILVER SULFADIAZINE (A-S Medication Solutions), SILVER SULFADIAZINE (A-S Medication Solutions), SILVER SULFADIAZINE (Ascend Laboratories), SILVER SULFADIAZINE (DIRECT RX), SSD CREAM (Dr Reddys Laboratories), SSD CREAM (Lake Erie Medical DBA Quality Care Products LLC), SILVER SULFADIAZINE (Medsource Pharmaceuticals), SILVER SULFADIAZINE (NuCare Pharmaceuticals), SILVER SULFADIAZINE (NuCare Pharmaceuticals), SILVER SULFADIAZINE (NuCare Pharmaceuticals), SILVADENE (Pfizer Laboratories Div Pfizer), THERMAZENE (Preferred Pharmaceuticals), SILVER SULFADIAZINE (Proficient Rx LP), SSD CREAM (REMEDYREPACK), SILVER SULFADIAZINE (REMEDYREPACK), SILVER SULFADIAZINE (REMEDYREPACK), SILVER SULFADIAZINE (RPK Pharmaceuticals)

Classification:
* Anatomical Therapeutic Chemical (ATC) classification > D DERMATOLOGICALS > D06 ANTIBIOTICS AND CHEMOTHERAPEUTICS FOR DERMATOLOGICAL USE > D06B CHEMOTHERAPEUTICS FOR TOPICAL USE > D06BA Sulfonamides > D06BA01 Silver sulfadiazine
* Anatomical Therapeutic Chemical (ATC) classification > J ANTIINFECTIVES FOR SYSTEMIC USE > J01 ANTIBACTERIALS FOR SYSTEMIC USE > J01E SULFONAMIDES AND TRIMETHOPRIM > J01EC Intermediate-acting sulfonamides > J01EC02 Sulfadiazine
* USP drug classification > Dermatological Agents > Dermatological Agents, Other > Wound Care Agents > Silver Sulfadiazine
* Therapeutic category of drugs in Japan > 2  Agents affecting individual organs > 26  Epidermides > 263  Suppurative dermatosis agents > 2633  Sulfa drugs for external use
* Drug groups > Antibacterial > DG01787  Sulfonamide antibacterial > DG01785  Intermediate-acting sulfonamide > DG00599  Sulfadiazine
* Antimicrobials > Antibacterials > Folic acid biosynthesis inhibitor > Intermediate-acting sulfonamide
* Drugs listed in the Japanese Pharmacopoeia > Chemicals

Comment:
* Sulfonamide
* Therapeutic category: 2633
* ATC code: D06BA01 J01EC02
* Chemical structure group: DG00599
* Product (DG00599): D00587<US> D00433<JP/US>

Cross-references:
* CAS: 22199-08-2
* PubChem: 7847499
* LigandBox: D00433
* NIKKAJI: J550.743J
